Caption: The role of mitochondria in metabolism, apoptosis and gene expression. For caspase activation by mitochondria, multiple signal factors (such as Ca2+, cAMP and ROS) can modify permeability of mitochondrial membrane by activating Bax then releasing cyt c from mitochondria into the cytosol. Thereby, cyt c triggers caspase-9 and initiates the proteolytic cascade that culminates in apoptosis. Simultaneously, caspase-8 can also activate Bax by slicing Bid, which results in the similar apoptosis pathway. Additionally, mitochondria could provide enough energy for cell by synthesize ATP via ETC. Mitochondrial metabolites of TCA cycle (such as ATP, α-KG and citrate) could also regulate gene expression via remodeling chromatin. ATP synthesis is dependent on mitochondria oxidative phosphorylation driven by the ETC and ATP synthase. SAM is one of metabolites of methionine and folate cycles that supported by mitochondrial one-carbon cycle. While SAM synthesis requires ATP to support necessary energy for chromatin modulating and then binding to genes specially. mtDNA, mitochondrial DNA; ETC, electron transport chain; TCA, tricarboxylic acid cycle; SAM, S-adenosyl methionine; cAMP, cyclic adenosine monophosphate; ATP, adenosine triphosphate; cyt c, cytochrome c; α-KG, α-ketoglutaric acid.
Paper: Mitochondria: the panacea to improve oocyte quality?. Lingbin Qi, et al. Ann Transl Med. 2019 Dec;7(23):789. PMC6990045, F1
Pathway figure: Mitochondria in metabolism, apoptosis and gene expression
